Enzyme: cph1
Species: Synechocystis sp.
Database: iPTMnet
Note: the organism is that of the substrates

Substrates (phosphorylation sites) (1):
- cph1: H538 (UniProt); PMID 9278513
